maff (ZFIN:ZDB-GENE-040426-1280)
GO-CAM causal activity model. Organism: Danio rerio.

Annotated activities:
- maff has DNA binding [direct assay: PMID 15207702]
- maff acts causally upstream of or within positive regulation of DNA-templated transcription [genetic interaction: PMID 15207702]
- maff has protein heterodimerization activity [physical interaction: PMID 15207702]
Other statements:
- maff (contributes to DNA binding) [physical interaction: PMID 15207702]
- maff (contributes to DNA-binding transcription factor activity) [genetic interaction: PMID 15207702]
- maff (part of transcription regulator complex) [direct assay: PMID 15207702]